Roxithromycin
KEGG compound C13173

## Properties
- Formula: C41H76N2O15
- Exact mass: 836.5246
- Mol weight: 837.05

## Comment
- Same as: D01710

## Cross-references
- CAS: 80214-83-1
- PubChem: 585237
- ChEBI: 32109
- PDB-CCD: ROX[PDBj]
- NIKKAJI: J227.543K
